A KEGG ortholog group

[Functional classification]
- KEGG Orthology (KO) > Not Included in Pathway or Brite > Unclassified: metabolism > Enzymes with EC numbers
- Enzymes > 2. Transferases > 2.7  Transferring phosphorus-containing groups > 2.7.7  Nucleotidyltransferases > 2.7.7.110  this ortholog

The ortholog described above: guanylylpyridinol adenylase
KEGG ortholog K28010
Symbol: hcgE
EC: 2.7.7.110

[Cross-references]
- COG: COG4015

[References]
- Arriaza-Gallardo FJ et al. The Function of Two Radical-SAM Enzymes, HcgA and HcgG, in the Biosynthesis of the [Fe]-Hydrogenase Cofactor. Angew Chem Int Ed Engl 61:e202213239 (2022) doi:10.1002/anie.202213239
- Fujishiro T et al. Protein-pyridinol thioester precursor for biosynthesis of the organometallic acyl-iron ligand in [Fe]-hydrogenase cofactor. Nat Commun 6:6895 (2015) doi:10.1038/ncomms7895
- Arriaza-Gallardo FJ et al. [Fe]-Hydrogenase, Cofactor Biosynthesis and Engineering. Chembiochem 24:e202300330 (2023) doi:10.1002/cbic.202300330
